PHO90 (SGD:S000003734)
Organism: Saccharomyces cerevisiae S288C
Type: Gene Ontology causal activity model

Annotated activities:
- PHO90 acts in polyphosphate metabolic process [PMID 17804816]
- PHO90 acts in regulation of phosphate transmembrane transport [PMID 12821119]
- PHO90 acts in phosphate ion transport [PMID 11779791]
- PHO90 has phosphate transmembrane transporter activity [PMID 11779791]
Other statements:
- PHO90 (located in cell periphery) [PMID 26928762]
- PHO90 (located in plasma membrane) [PMID 21143198]